Utilization of glucarate/galactarate

Organism: Bacillus subtilis 168
Source: SubtiWiki functional category

Genes and their functions:
- ycbC (BSU_02460): utilization of D-glucarate/galactarate
   product: 5-dehydro-4-deoxyglucarate dehydratase
   EC: 4.2.1.41
   reaction: 5-dehydro-4-deoxy-D-glucarate + H+ => 2,5-dioxopentanoate + CO2 + H2O (according to UniProt)
- ycbD (BSU_02470): utilization of D-glucarate/galactarate
   product: NADP+-dependent alpha-ketoglutaric semialdehyde dehydrogenase
   EC: 1.2.1.3
   reaction: 2,5-dioxopentanoate + H2O + NADP+ => 2-oxoglutarate + 2 H+ + NADPH (according to UniProt)
   cofactors: NAD+
- ycbE (BSU_02480): glucarate uptake
   product: galactarate/glucarate transporter in (proton symport)
   localization: cell membrane (according to UniProt)
- ycbF (BSU_02490): glucarate utilization
   product: glucarate dehydratase
   EC: 4.2.1.40
   reaction: D-glucarate => 5-dehydro-4-deoxy-D-glucarate + H2O (according to UniProt)
- ycbG (BSU_02500): regulation of glucarate/galactarate utilization
   product: transcription regulator (GntR family)
- ycbH (BSU_02510): galactarate utilization
   product: galactarate dehydratase
   EC: 4.2.1.42
   reaction: galactarate => 5-dehydro-4-deoxy-D-glucarate + H2O (according to UniProt)

Parent categories: Metabolism > Carbon metabolism > Utilization of specific carbon sources
